labedipinedilol A
Homo sapiens, Comparative Toxicogenomics Database, MeSH C500368

Labedipinedilol A results in decreased expression of protein:
- BCL2, CCND1, CCND2, CCNE1, CDK2, CDK4, CDK6 (PMID 19056458)

Labedipinedilol A results in increased activity of protein:
- CASP3, CASP9, MAPK8, MAPK9 (PMID 19056458)

Labedipinedilol A results in increased expression of protein:
- BAX, CDKN1A, CDKN1B (PMID 19056458)

Labedipinedilol A results in decreased phosphorylation of protein:
- MAPK1, MAPK3 (PMID 19056458)
